Curated chemical-gene interactions, Comparative Toxicogenomics Database
Organism: organism not stated

The compound results in decreased activity of protein:
- CA1, CA2 (PMID 29149534)

Interactions in context:
- the compound binds to and results in decreased activity of AQP1 protein (PMID 17219999)

Compound: Acetazolamide (MeSH D000086)
